Wnt and FGF mediated epithelial mesenchymal crosstalk during lung development
Wnt and FGF mediated epithelial mesenchymal crosstalk during lung development. Thomas Volckaert, et al. Dev Dyn. ;244(3):342-366. PMC4344844, F3

In the absence of Wnt ligands (Wnt OFF), cytosolic β-catenin that does not participate in adherens junction (AJ) stabilization is captured by the destruction complex, where it is first phosphorylated, and then ubiquitinated by recruiting β-TrCP followed by its proteasome-mediated degradation. According to the latest model, binding of Wnt ligands to their Lrp5/6-Frizzled receptor (Wnt ON) recruits the intact destruction complex to the activated receptor where it is still able to capture and phosphorylate β-catenin. Binding of Axin to activated LRP dislodges the Hippo co-transcriptonal effectors YAP/TAZ from the destruction complex, rendering β-catenin invisible to β-TrCP. As a result, β-catenin can no longer be ubiquitinated and newly synthesized β-catenin accumulates in the cytoplasm and translocates to the nucleus where it replaces the repressor Groucho and binds to LEF/TCF trancription factors to induce Wnt target genes. Note that once dislodged from the destruction complex, YAP/TAZ can translocate to the nucleus as well where they interact with TEAD transcription factors to initiate gene expression. YAP/TAZ/TEAD-mediated gene expression is therefore an integral part of the Wnt response. DKK proteins inhibit Wnt signaling by preventing the interaction of Wnt ligands with LRP5/6.

Automatic matches of the figure's words to Homo sapiens gene names (unchecked): LRP6, LRP5, CDH1, CTNNB1, APC
